Eucalyptol
organism not stated, Comparative Toxicogenomics Database, MeSH D000077591

Eucalyptol results in decreased activity of protein:
- MAOA (PMID 29844252)
